Scheme representing some of the proposed metabolic pathways for the conversion of adenosine and inosine into different substrates for the glycolytic pathway
Cytoprotective effects of adenosine and inosine in an in vitro model of acute tubular necrosis. Katalin Módis, et al. Br J Pharmacol. 2009 Nov;158(6):1565-1578. PMC2795223, F9

Scheme representing some of the proposed metabolic pathways for the conversion of adenosine and inosine into different substrates for the glycolytic pathway. The diagram also shows an alternative way to produce energy in the absence of glucose during hypoxic injury.

Possible Homo sapiens genes, matched automatically to the figure's text: WDTC1, MFAP1
